MNXR203367: reaction in the MetaNetX namespace

Reaction: 2 Fe(II)-[cytochrome b5] (MNXM1090125) + O2 (MNXM735438) + an N-acyl-15-methylhexadecasphinganine (MNXM97031) = 2 Fe(III)-[cytochrome b5] (MNXM1090126) + an N-acyl-4-hydroxy-15-methylhexadecasphinganine (MNXM97114) + H2O (WATER)
Not balanced or not checked.
Compounds:
- Fe(II)-[cytochrome b5] (MNXM1090125; rheaG:10438)
- O2 (MNXM735438; chebi:15379), O2, charge 0, SMILES O=O
- an N-acyl-15-methylhexadecasphinganine (MNXM97031; chebi:70845), C18H36NO3*, charge 0, SMILES [*]C(=O)N[C@@H](CO)[C@H](O)CCCCCCCCCCCC(C)C
- Fe(III)-[cytochrome b5] (MNXM1090126; rheaG:10439)
- an N-acyl-4-hydroxy-15-methylhexadecasphinganine (MNXM97114; chebi:71234), C18H36NO4*, charge 0, SMILES [*]C(=O)N[C@@H](CO)[C@H](O)[C@H](O)CCCCCCCCCCC(C)C
- H2O (WATER; mnx:WATER), H2O, charge 0, SMILES [H]O[H]

The same reaction in each source database:
- Rhea 81475: an N-acyl-15-methylhexadecasphinganine + 2 Fe(II)-[cytochrome b5] + O2 + 2 H(+) = an N-acyl-4-hydroxy-15-methylhexadecasphinganine + 2 Fe(III)-[cytochrome b5] + H2O
